Succinate dehydrogenase

Organism: Homo sapiens
Cofactors: FAD, 2Fe-2S

Subunits:
Succinate dehydrogenase [ubiquinone] flavoprotein subunit, mitochondrial (SDHA, UniProt P31040), EC 1.3.5.1. Flavoprotein (FP) subunit of succinate dehydrogenase (SDH) that is involved in complex II of the mitochondrial electron transport chain and is responsible for transferring electrons from succinate to ubiquinone (coenzyme Q). Can act as a tumor suppressor.
Succinate dehydrogenase [ubiquinone] iron-sulfur subunit, mitochondrial (SDHB, UniProt P21912), EC 1.3.5.1. Iron-sulfur protein (IP) subunit of succinate dehydrogenase (SDH) that is involved in complex II of the mitochondrial electron transport chain and is responsible for transferring electrons from succinate to ubiquinone (coenzyme Q).
Succinate dehydrogenase cytochrome b560 subunit, mitochondrial (SDHC, UniProt Q99643). Membrane-anchoring subunit of succinate dehydrogenase (SDH) that is involved in complex II of the mitochondrial electron transport chain and is responsible for transferring electrons from succinate to ubiquinone (coenzyme Q).
Succinate dehydrogenase [ubiquinone] cytochrome b small subunit, mitochondrial (SDHD, UniProt O14521). Membrane-anchoring subunit of succinate dehydrogenase (SDH) that is involved in complex II of the mitochondrial electron transport chain and is responsible for transferring electrons from succinate to ubiquinone (coenzyme Q) (By similarity).

Reactions catalysed:
Succinic acid + Coenzyme Q10 + FAD <=> Fumaric acid + QH2 + FADH